# Pthlh (parathyroid hormone-like peptide)

Organism: Mus musculus
Source: TRRUST v2
Content: regulatory links found by sentence-based text mining and checked by hand

Activated targets (2):
- Ccnd1 (cyclin D1): PMID 17501623
- Cdk1 (cyclin dependent kinase 1): PMID 17501623
